ATDAD1, dolichyl-diphosphooligosaccharide--protein glycosyltransferase subunit DAD1 (Arabidopsis thaliana)

Lipid-related gene in the LIPID MAPS Proteome Database (LMP010158). Gene ID 840113. UniProt Q39080.

Synonyms: DEFENDER AGAINST APOPTOTIC DEATH 1; F3C3.14; F3C3_14
Alternate names: dolichyl-diphosphooligosaccharide--protein glycosyltransferase subunit DAD1
EC Number: 2.4.99.18
Summary: Encodes protein involved in suppression of apoptosis. Complements a mammalian apoptosis suppressor mutation.
Catalytic Activity: Dolichyl diphosphooligosaccharide + [protein]- L-asparagine = dolichyl diphosphate + a glycoprotein with the oligosaccharide chain attached by N-beta-D-glycosyl linkage to a protein L-asparagine.
Function: Essential subunit of the N-oligosaccharyl transferase (OST) complex which catalyzes the transfer of a high mannose oligosaccharide from a lipid-linked oligosaccharide donor to an asparagine residue within an Asn-X-Ser/Thr consensus motif in nascent polypeptide chains. Possesses cell death-inhibiting activity. {ECO:0000250}.
Pathway: Protein modification; protein glycosylation.
Similarity: Belongs to the DAD/OST2 family. {ECO:0000305}.
Subcellular Location: Endoplasmic reticulum membrane {ECO:0000250}; Multi-pass membrane protein {ECO:0000250}.
Subunit: Component of the oligosaccharyltransferase (OST) complex. {ECO:0000250}.
Tissue Specificity: Ubiquitous.
KEGG pathways: N-Glycan biosynthesis; Protein processing in endoplasmic reticulum
GO function: dolichyl-diphosphooligosaccharide-protein glycotransferase activity (IEA)
GO process: apoptotic process (IEA); negative regulation of programmed cell death (IGI); protein glycosylation (IEA)
GO component: endoplasmic reticulum (IDA); integral component of membrane (IEA); membrane (ISS); oligosaccharyltransferase complex (IEA)
Domains: DAD/Ost2